diiodotyrosine transaminase
Rhea reaction RHEA:19781

Enzyme classification: EC 2.6.1.24, diiodotyrosine transaminase
Equation: 3,5-diiodo-L-tyrosine + 2-oxoglutarate = 3-(3,5-diiodo-4-hydroxyphenyl)pyruvate + L-glutamate
Left side:
- 3,5-diiodo-L-tyrosine [3,5-diiodo-L-tyrosinate(1−)]: CHEBI:57506; formula C9H8I2NO3, charge -1; SMILES [NH3+][C@@H](Cc1cc(I)c([O-])c(I)c1)C(=O)[O-]
- 2-oxoglutarate [2-oxoglutarate(2−)]: CHEBI:16810; formula C5H4O5, charge -2; SMILES O=C([O-])CCC(=O)C(=O)[O-]
Right side:
- 3-(3,5-diiodo-4-hydroxyphenyl)pyruvate [(3,5-diiodo-4-oxidophenyl)pyruvate(2−)]: CHEBI:58023; formula C9H4I2O4, charge -2; SMILES O=C([O-])C(=O)Cc1cc(I)c([O-])c(I)c1
- L-glutamate [L-glutamate(1−)]: CHEBI:29985; formula C5H8NO4, charge -1; SMILES [NH3+][C@@H](CCC(=O)[O-])C(=O)[O-]
Reaction SMILES (left to right): [NH3+][C@@H](CC1=CC(I)=C([O-])C(I)=C1)C(=O)[O-].O=C([O-])CCC(=O)C(=O)[O-]>>O=C([O-])C(=O)CC1=CC(I)=C([O-])C(I)=C1.[NH3+][C@@H](CCC(=O)[O-])C(=O)[O-]
Status: approved, chemically balanced.
Gene Ontology function: GO:0047861 3,5-diiodo-L-tyrosine:2-oxoglutarate transaminase activity
Cross-references: MetaCyc DIIODOTYROSINE-AMINOTRANSFERASE-RXN; KEGG R03207

Literature: PMID:4381052, PMID:14159298
